Mup3 (MGI:MGI:97235)
Organism: Mus musculus
Type: Gene Ontology causal activity model

Other statements:
- Mup3 (located in extracellular region) [direct assay: PMID 2824995]